MNXR163727: indole-3-carbonyl nitrile,[reduced NADPH---hemoprotein reductase]:oxygen oxidoreductase (4-hydroxylating)

Reaction: [Reduced NADPH---hemoprotein reductase] + O2 + indole-3-carbonyl nitrile = [Oxidized NADPH---hemoprotein reductase] + 4-hydroxy-indole-3-carbonyl nitrile + H2O
Not balanced or not checked.
EC numbers: 1.14.14.165 (indole-3-carbonyl nitrile 4-hydroxylase)

The same reaction in each source database:
- KEGG R12232 (indole-3-carbonyl nitrile,[reduced NADPH---hemoprotein reductase]:oxygen oxidoreductase (4-hydroxylating)): Indole-3-carbonyl nitrile + [Reduced NADPH---hemoprotein reductase] + Oxygen <=> 4-Hydroxyindole-3-carbonyl nitrile + [Oxidized NADPH---hemoprotein reductase] + H2O
